Relations of Homo sapiens KCNJ16 in Comparative Toxicogenomics Database, through Pathway Commons
Pathway Commons computed the links between genes from records about chemicals. Many just mean that two genes share a chemical or a treatment in the cited papers.

KCNJ16 has its expression controlled by NOG [PMID 27188386]; TGFB1 [PMID 30165855].
KCNJ16 is affected by 17beta-estradiol [PMID 20106945, 30165855]; 2,3,7,8-tetrachlorodibenzodioxine [PMID 20106945]; 5-aza-2'-deoxycytidine [PMID 21095227]; CGP 52608 [PMID 28238834]; N(alpha)-methyl-L-tryptophan [PMID 31054353]; aflatoxin B1 [PMID 20106945, 22100608]; all-trans-retinoic acid [PMID 21934132]; atrazine [PMID 22378314]; benzo[a]pyrene [PMID 27195522, 27901495, 32234424]; bisphenol A [PMID 20170705]; butanal [PMID 26079696]; cyclosporin A [PMID 20106945]; dinophysistoxin 1 [PMID 28939011]; dorsomorphin [PMID 27188386]; doxorubicin [PMID 16404146]; ethanol [PMID 31059573]; genistein [PMID 26865667]; hydrogen peroxide [PMID 20044591]; menadione [PMID 20044591]; paracetamol [PMID 29067470]; perfluorononanoic acid [PMID 32588087]; phenobarbital [PMID 19159669]; phenylmercury acetate [PMID 26272509, 27188386]; poly(ethylene glycol) [PMID 24888373]; progesterone [PMID 18070364].
KCNJ16 is affected by silicon dioxide [PMID 22300531, 25895662]; valproic acid [PMID 29154799].
KCNJ16 is in a complex with RORA.